queuosine biosynthesis (PWY-6700)

Organism: Pseudomonas aeruginosa PAO1
Source: PAMDB

Proteins:
NADPH-dependent 7-cyano-7-deazaguanine reductase (queF, PA2806); Queuine tRNA-ribosyltransferase (tgt, PA3823); S-adenosylmethionine:tRNA ribosyltransferase-isomerase (queA, PA3824)

Metabolites:
S-adenosyl-L-methionine; adenine; L-methionine; guanine; NADP+; preQ1; preQ0; NADPH; H+